Pathway: L-tryptophan degradation via kynurenine pathway
Organism: Paracidovorax citrulli (strain AAC00-1) (Acidovorax citrulli)

Class: Amino-acid degradation

Sub-pathway: L-kynurenine from L-tryptophan
Step 2 of 2: Kynurenine formamidase, gene kynB (Aave_1157), UniProt A1TLB1, EC 3.5.1.9
  N-formyl-L-kynurenine + H2O = L-kynurenine + formate + H(+) [RHEA:13009]
  Cofactors: Zn(2+)
  Function: Catalyzes the hydrolysis of N-formyl-L-kynurenine to L-kynurenine, the second step in the kynurenine pathway of tryptophan degradation.
  Evidence for the pathway: by sequence model
